Reaction: carotenoid beta-end group lyase (decyclizing)
KEGG reaction R03824

[Equation]
gamma-Carotene <=> beta-Carotene

[Compounds]
- beta-Carotene (C02094, C40H56)
- gamma-Carotene (C05435, C40H56)

[Substrate-product pairs]
- beta-Carotene / gamma-Carotene (RC01004)

[Pathways]
- Carotenoid biosynthesis (map00906)
- Metabolic pathways (map01100)
- Biosynthesis of secondary metabolites (map01110)

[Modules]
- Zeaxanthin biosynthesis, lycopene => beta-carotene => zeaxanthin (M01045)

[Enzymes]
- lycopene beta-cyclase (EC 5.5.1.19)

[Orthologs]
- lycopene beta-cyclase (lcyB, crtL1, K06443): Arabidopsis LYC
- lycopene cyclase CruA (cruA, K14605)
- lycopene cyclase CruP (cruP, K14606)
- 15-cis-phytoene synthase / lycopene beta-cyclase (AL2, K17841)
- lycopene beta-cyclase (crtY, K22502)

[Comment]
- lycopene cyclase (see R05341)

[Cross-references]
- RHEA: 32242

[References]
- Cunningham FX Jr et al. Functional analysis of the beta and epsilon lycopene cyclase enzymes of Arabidopsis reveals a mechanism for control of cyclic carotenoid formation. Plant Cell 8:1613-26 (1996) PMID:8837512
- Maresca JA et al. Identification of a fourth family of lycopene cyclases in photosynthetic bacteria. Proc Natl Acad Sci U S A 104:11784-9 (2007) PMID:17606904
